19 reactions in ModelSEED biochemistry, ordered through shared intermediates.

1. RXN-1444.c (rxn23706): H2O + Glucobrassicin <=> H+ + beta-D-Glucose + indol-3-ylacetothiohydroxamate-O-sulfonate
2. RXNQT-4350.c (rxn27074): indol-3-ylacetothiohydroxamate-O-sulfonate => Sulfate + indol-3-ylmethylisothiocyanate
3. unnamed reaction (rxn46131): indol-3-ylmethylisothiocyanate => 2 H+ + isothiocyanate + indole-3-carbinonium ion
4. unnamed reaction (rxn41810): H2O + H+ + indole-3-carbinonium ion => indole-3-carbinol
5. RXNQT-4352.c (rxn27076): H+ + Thiocyanate + indole-3-carbinol => H2O + indol-3-ylmethylisothiocyanate
6. unnamed reaction (rxn47532): H2O + Glucobrassicin <=> D-Glucose + H+ + indol-3-ylacetothiohydroxamate-O-sulfonate
7. unnamed reaction (rxn43283): indol-3-ylacetothiohydroxamate-O-sulfonate => Sulfate + S + 3-Indoleacetonitrile
8. 3-Indoleacetonitrile aminohydrolase (rxn02219): 2 H2O + 3-Indoleacetonitrile => NH3 + Indoleacetate. EC 3.5.5.1
9. RXN-12206.c (rxn22529): Indoleacetate <=> Indole-3-carboxylate
10. RXN-12205.c (rxn22528): Indole-3-carbaldehyde => Indole-3-carboxylate
11. RXNQT-4351.c (rxn27075): 3-Indoleacetonitrile => indol-3-ylacetothiohydroxamate-O-sulfonate
12. RXNQT-4353.c (rxn27077): 3,3'-diindolylmethane => 2 indole-3-carbinol
13. RXNQT-4355.c (rxn27079): indole-3-carbinol => 2 H+ + Indole-3-carbaldehyde. dG'0 -6.6 +/- 0.5 kcal/mol (eQuilibrator)
14. RXNQT-4356.c (rxn27080): GSH + indole-3-carbinol <=> H2O + indol-3-ylmethyl-glutathione. dG'0 -5.9 +/- 0.6 kcal/mol (eQuilibrator)
15. RXNQT-4357.c (rxn27081): L-Cysteine + indole-3-carbinol <=> H2O + indol-3-ylmethyl-cysteine
16. RXNQT-4358.c (rxn27082): L-Ascorbate + H+ + indole-3-carbinol => H2O + ascorbigen
17. unnamed reaction (rxn41489): 2 indole-3-carbinol <=> H2O + Formaldehyde + 3,3'-diindolylmethane. dG'0 -3.5 +/- 0.5 kcal/mol (eQuilibrator)
18. unnamed reaction (rxn46016): L-Ascorbate + 2 H+ + indole-3-carbinonium ion => ascorbigen
19. unnamed reaction (rxn46043): Acceptor + indole-3-carbinol <=> Indole-3-carbaldehyde + Donor-H2

The MetaCyc pathway above is indole glucosinolate activation (herbivore attack).
Classes: Glucosinolate Activation; Nitrogen Containing Glucoside Degradation; Activation; Nitrogen Containing Secondary Compound Degradation; Activation/Inactivation/Interconversion; Secondary Metabolite Degradation; Degradation/Utilization/Assimilation
Contains: indole-3-acetate biosynthesis V (bacteria and fungi)